# Mstn-Wfikkn2 complex
Organism: Mus musculus
Source: CORUM 5.0

Subunits:
- Mstn
- Wfikkn2